# CHANDRAN_PM_LMD_DIFF

Organism: Arabidopsis thaliana
Source: PlantGSEA

Known PM-impacted genes enriched in LMD Dataset (Table S2A PubmedID:20018666)

To eluciDate host processes and components required for the sustained growth and reproduction of the obligate biotrophic fungus Golovinomyces orontii on Arabidopsis thaliana, laser microdissection was used to isolate cells at the site of infection at 5 days postinfection for downstream global Arabidopsis expression profiling. Site-specific profiling increased sensitivity dramatically, allowing us to identify specific host processes, process components, and their putative regulators hidden in previous whole-leaf global expression analyses. For example, 67 transcription factors exhibited altered expression at the powdery mildew (PM) infection site, with subsets of these playing known or inferred roles in photosynthesis, cold/dehydration responses, defense, auxin signaling, and the cell cycle. Using integrated informatics analyses, we constructed putative regulatory networks for a subset of these processes and provided strong support for host cell cycle modulation at the PM infection site. Further experimentation revealed induced host endoreduplication occurred exclusively at the infection site and led us to identify MYB3R4 as a transcriptional regulator of this process. Induced endoreduplication was abrogated in myb3r4 mutants, and G. orontii growth and reproduction were reduced. This suggests that, by increasing gene copy number, localized endoreduplication serves as a mechanism to meet the enhanced metabolic demands imposed by the fungus, which acquires all its nutrients from the plant host

Genes (30):
ASA1, AT2G04400, AT4G27090, ATBFRUCT1, BGL2, CAD1, CYP79B2, CYP81F2, CYP83B1, EDS16, ESM1, ESP, HR4, PAD4, PBS3, PEN2, PEN3, PMT5, PR1, PR5, PUX2, SAR1, SNAP33, SPS2F, STP4,
SUR1, SYP121, SYP122, TSA1, VAMP721

Authors: Liming Lai and Xijin Ge
Collection: Literature
